Imam2013 - Metabolic network in Rhodobacter sphaeroides (iRsp1140) (BioModels MODEL1304240000): Alanine, aspartate and glutamate metabolism
Organism: Cereibacter sphaeroides
30 reactions and 34 genes.

1. bifunctional proline dehydrogenase/pyrroline-5-carboxylate dehydrogenase
   L-Glutamate5-semialdehyde + NADP + H2O <=> L-Glutamate + NADPH + 2 H  (cytosol)
   Genes: RSP_2166

2. L-glutamine synthetase
   ATP + L-Glutamate + NH3 => ADP + Orthophosphate + L-Glutamine + H  (cytosol)
   Genes: RSP_0147 or RSP_2319 or RSP_0375 or RSP_0377 or RSP_1568

3. glutamate synthase (NADPH)
   2 L-Glutamate + NADP <=> L-Glutamine + 2-Oxoglutarate + NADPH + H  (cytosol)
   Genes: (RSP_1146 and RSP_1149) or (RSP_1146 and RSP_0189)

4. aspartate aminotransferase
   L-Aspartate + 2-Oxoglutarate <=> Oxaloacetate + L-Glutamate  (cytosol)
   Genes: RSP_0763 or RSP_3439

5. bifunctional proline dehydrogenase/pyrroline-5-carboxylate dehydrogenase
   (S)-1-Pyrroline-5-carboxylate + NADP + 2 H2O <=> L-Glutamate + NADPH + H  (cytosol)
   Genes: RSP_2166

6. aspartate aminotransferase
   L-Phenylalanine + 2-Oxoglutarate <=> Phenylpyruvate + L-Glutamate  (cytosol)
   Genes: RSP_0763 or RSP_3439 or RSP_2980 or RSP_3437 or RSP_1984 or RSP_2284 or RSP_0886

7. aspartate aminotransferase
   L-Tyrosine + 2-Oxoglutarate <=> 3-(4-Hydroxyphenyl)pyruvate + L-Glutamate  (cytosol)
   Genes: RSP_0763 or RSP_3439 or RSP_2980 or RSP_3437 or RSP_1984 or RSP_2284 or RSP_0886

8. aspartate aminotransferase
   L-Cysteine + 2-Oxoglutarate <=> Mercaptopyruvate + L-Glutamate  (cytosol)
   Genes: RSP_0763 or RSP_3439 or RSP_2980 or RSP_3437

9. aspartate aminotransferase
   L-Cysteate + 2-Oxoglutarate <=> 3-Sulfopyruvate + L-Glutamate  (cytosol)
   Genes: RSP_0763 or RSP_3439 or RSP_2980 or RSP_3437

10. aspartate aminotransferase
   L-erythro-4-Hydroxyglutamate + 2-Oxoglutarate + H <=> D-4-Hydroxy-2-oxoglutarate + L-Glutamate  (cytosol)
   Genes: RSP_0763 or RSP_3439 or RSP_2980 or RSP_3437 or RSP_1768 or RSP_3455

11. putative asparagine synthase
   ATP + L-Aspartate + L-Glutamine + H2O <=> AMP + Diphosphate + L-Asparagine + L-Glutamate + H  (cytosol)
   Genes: RSP_2557 or RSP_7386

12. aminotransferase
   beta-Alanine + 2-Oxoglutarate <=> 3-Oxopropanoate + L-Glutamate  (cytosol)
   Genes: RSP_2176

13. aminotransferase
   4-Aminobutanoate + 2-Oxoglutarate <=> Succinatesemialdehyde + L-Glutamate  (cytosol)
   Genes: RSP_2176

14. dehydrogenase
   L-Glutamate + NAD + H2O <=> 2-Oxoglutarate + NH3 + NADH + H  (cytosol)
   Genes: RSP_0398

15. aminotransferase
   3-Aminoisobutyricacid + 2-Oxoglutarate <=> (S)-Methylmalonatesemialdehyde + L-Glutamate  (cytosol)
   Genes: RSP_2176

16. L-glutamine synthetase
   ATP + L-Glutamate + Putrescine <=> ADP + H + Orthophosphate + gamma-L-Glutamylputrescine  (cytosol)
   Genes: RSP_1568

17. succinate semialdehyde dehydrogenase
   Succinatesemialdehyde + NAD + H2O <=> Succinate + NADH + 2 H  (cytosol)
   Genes: RSP_1012 or RSP_4032

18. asparaginase
   L-Asparagine + H2O => L-Aspartate + NH3  (cytosol)
   Genes: RSP_3949

19. aspartate kinase
   ATP + L-Aspartate <=> ADP + 4-Phospho-L-aspartate  (cytosol)
   Genes: RSP_1849

20. aspartate carbamoyltransferase
   Carbamoylphosphate + L-Aspartate => Orthophosphate + N-Carbamoyl-L-aspartate + H  (cytosol)
   Genes: RSP_1002

21. Asparagine racemase
   D-Asparagine <=> L-Asparagine  (cytosol)
   Genes: ?

22. carbamoyl phosphate synthase
   2 ATP + L-Glutamine + HCO3- + H2O => 2 ADP + Orthophosphate + L-Glutamate + Carbamoylphosphate + 2 H  (cytosol)
   Genes: RSP_1874 and RSP_0818

23. bifunctional proline dehydrogenase/pyrroline-5-carboxylate dehydrogenase
   L-1-Pyrroline-3-hydroxy-5-carboxylate + NADP + 2 H2O <=> L-erythro-4-Hydroxyglutamate + NADPH + 2 H  (cytosol)
   Genes: RSP_2166

24. bifunctional proline dehydrogenase/pyrroline-5-carboxylate dehydrogenase
   L-erythro-4-Hydroxyglutamate + NADPH + 3 H <=> L-4-Hydroxyglutamatesemialdehyde + NADP + H2O  (cytosol)
   Genes: RSP_2166

25. allantoate amidohydrolase
   3-Ureidopropionate + H2O + 2 H => beta-Alanine + CO2 + NH3  (cytosol)
   Genes: RSP_1455 or RSP_0184

26. allantoate amidohydrolase
   3-Ureidoisobutyrate + H2O + 2 H <=> 3-Aminoisobutyricacid + CO2 + NH3  (cytosol)
   Genes: RSP_1455 or RSP_0184

27. allantoate amidohydrolase
   N-Carbamyl-L-glutamate + H2O + H => L-Glutamate + NH3 + CO2  (cytosol)
   Genes: RSP_0184

28. L-alanine dehydrogenase
   L-Alanine + H2O + NAD <=> Pyruvate + NH3 + NADH + H  (cytosol)
   Genes: RSP_0723

29. L-alanine dehydrogenase
   Pyruvate + NH3 + NADPH + H => L-Alanine + H2O + NADP  (cytosol)
   Genes: RSP_0723

30. aminotransferase
   L-Alanine + Glyoxylate <=> Pyruvate + Glycine  (cytosol)
   Genes: RSP_0312